L-aspartate(in) + L-glutamate(out) = L-aspartate(out) + L-glutamate(in)
Rhea reaction RHEA:76307

Participants:
- L-aspartate [L-aspartate(1−)] (inside): CHEBI:29991; formula C4H6NO4, charge -1; SMILES [NH3+][C@@H](CC(=O)[O-])C(=O)[O-]
- L-glutamate [L-glutamate(1−)] (outside): CHEBI:29985; formula C5H8NO4, charge -1; SMILES [NH3+][C@@H](CCC(=O)[O-])C(=O)[O-]
- L-aspartate [L-aspartate(1−)] (outside): CHEBI:29991; formula C4H6NO4, charge -1; SMILES [NH3+][C@@H](CC(=O)[O-])C(=O)[O-]
- L-glutamate [L-glutamate(1−)] (inside): CHEBI:29985; formula C5H8NO4, charge -1; SMILES [NH3+][C@@H](CCC(=O)[O-])C(=O)[O-]
Reaction SMILES (left to right): [NH3+][C@@H](CC(=O)[O-])C(=O)[O-].[NH3+][C@@H](CCC(=O)[O-])C(=O)[O-]>>[NH3+][C@@H](CC(=O)[O-])C(=O)[O-].[NH3+][C@@H](CCC(=O)[O-])C(=O)[O-]
Status: approved, transport across a membrane, chemically balanced.

Enzymes curated in Swiss-Prot (3 proteins, 3 organisms):
- Mus musculus (Mouse): Slc7a13, Solute carrier family 7 member 13 (Q91WN3; experimental; PMID:26739563)
- Homo sapiens (Human): SLC7A13, Solute carrier family 7 member 13 (Q8TCU3; by similarity)
- Rattus norvegicus (Rat): Slc7a13, Solute carrier family 7 member 13 (Q5RKI7; by similarity)

Literature: PMID:26739563
